Regulator: ZMAT1 (zinc finger matrin-type 1)
Species: Homo sapiens
Database: CollecTRI2
Regulator class: DNA-binding transcription factor
Content: signed links from curated resources and from text mining of abstracts (ExTRI2); counts in brackets are statements of an increase or a decrease

Activated targets (3):
- CDKN1A (cyclin dependent kinase inhibitor 1A): ExTRI2; PMID 35392973
- SIRT3 (sirtuin 3): ExTRI2; PMID 35392973
- TP53 (tumor protein p53): ExTRI2; PMID 35392973
